Organism: Clostridium nexile DSM 1787
Source: RegPrecise 3
Regulator type: RNA regulatory element
Size: 3 genes in 1 operons
Method: comparative genomics reconstruction; positions are relative to the first gene's start codon

Regulated operons:
- rplU-ysxB-rpmA. Element: CCGCACAATGAGGTT... at -73 (score 26.4). Genes: rplU (CLONEX_01673): LSU ribosomal protein L21p; ysxB (CLONEX_01672): FIG139598: Potential ribosomal protein; rpmA (CLONEX_01671): LSU ribosomal protein L27p.

Regulon: L21_leader regulon
Biological process: Ribosome biogenesis
Regulator family: RF00559
Regulog: L21_leader - Clostridiaceae
